Reaction: AMP 3'-end(1-) residue (CHEBI:78442) + L-threonine zwitterion (CHEBI:57926) + ATP(4-) (CHEBI:30616) => 3'-(L-threonyl)adenylyl(1-) group (CHEBI:78534) + adenosine 5'-monophosphate(2-) (CHEBI:456215) + diphosphate(3-) (CHEBI:33019) + hydron (CHEBI:15378)

Catalytic residues:
- Cys334 (Cys334 in PDB 1qf6 chain A, CATH 3.30.930.10): electrostatic stabiliser, metal ligand
- Lys465 (Lys465 in PDB 1qf6 chain A, CATH 3.30.930.10): electrostatic stabiliser
- Gln381 (Gln381 in PDB 1qf6 chain A, CATH 3.30.930.10): electrostatic stabiliser
- Asp383 (Asp383 in PDB 1qf6 chain A, CATH 3.30.930.10): electrostatic stabiliser
- His385 (His385 in PDB 1qf6 chain A, CATH 3.30.930.10): metal ligand
- Arg363 (Arg363 in PDB 1qf6 chain A, CATH 3.30.930.10): electrostatic stabiliser
- His511 (His511 in PDB 1qf6 chain A, CATH 3.30.930.10): metal ligand

Mechanism proposal 1 (rating 3 of 3): The reaction proceeds through direct nucleophilic attack from the carboxy terminal of the threonine on the alpha phosphate of ATP to form threonylAMP and releasing PPi in the process. This part of the reaction passes through a pentavalent phosphate intermediate, stabilised by Arg 363's positively charged side chain. The threonylAMP binds specifically to the Zinc ion, which therefore prevents other amino acids from forming amino acylAMPs. Placement of the tRNA anticodon allows specific transfer of the threonyl moiety to it by another nucleophilic addition elimination reaction, this time with AMP as the leaving group.
Step 1. The first step of the reaction involves nucleophilic attack from the carboxy terminal of the threonine on the alpha phosphate of the ATP. This forms threonylAMP and releases PPi. The reaction is stabilised by the positively charged Arg363 side chain.
Step 2. The amine group of threonylAMP deprotonates the 3'-OH group of the tRNA. This is followed by nucleophilic attack of the oxygen on the carbonyl group of the threoylAMP, eliminating AMP.
Chemical components: overall product formed, bimolecular nucleophilic substitution, intermediate collapse, overall reactant used, intermediate formation, proton transfer
References: (PMID:10319817); (PMID:12875846); (PMID:10881182); (PMID:10881191); (PMID:23852030); (PMID:28592109)

The enzyme is threonine---tRNA ligase (EC 6.1.1.3), M-CSA entry 540. Reference protein: thrS (P0A8M3) of Escherichia coli (strain K12).
threonyl tRNA synthase from E.coli is able to catalyse the attachment of a threonine residue to its corresponding tRNA, displaying remarkable specificity as it only works on the specific amino acid and on the specific tRNA. It is part of the class II tRNA synthases, which make up approximately half of the known tRNA synthases. It is rare among class II synthases because of the presence of a Zinc ion in the active site, which is catalytic rather than structural.
